# NrdR regulon

Organism: Bacillus halodurans C-125
Source: RegPrecise 3
Regulator type: Transcription factor
Regulation mode: repressor
Size: 3 genes in 2 operons
Method: comparative genomics reconstruction; positions are relative to the first gene's start codon

Regulated operons:
- nrdA-nrdB. Sites: ATACAATATATAGAGT at -395 (score 5.7); TTACAATATCTAGTGT at -363 (score 5). Genes: nrdA (BH0501): Ribonucleotide reductase of class Ia (aerobic), alpha subunit (EC 1.17.4.1); nrdB (BH0502): Ribonucleotide reductase of class Ia (aerobic), beta subunit (EC 1.17.4.1).
- nrdZ. Sites: AATCAATATATAGTAT at -178 (score 5.5); ATACTATATATTGAAT at -145 (score 5.7). Genes: nrdZ (BH2810): Ribonucleotide reductase of class II (coenzyme B12-dependent) (EC 1.17.4.1).

Biological process: Deoxyribonucleotide biosynthesis
Effector: Deoxyribonucleotides
Regulator family: NrdR
Regulator locus tag: BH3146
Regulog: NrdR - Bacillales
